Organism: Homo sapiens

Complexes listed under this subunit:
1. Stargazin-Glu1-mu3 complex: GRIA1, [this subunit], CACNG2 [CORUM; PMID 24217640]
2. Stargazin-Glu2A-mu3 complex: GRIA2, [this subunit], CACNG2 [CORUM; PMID 24217640]

Subunit: AP3M2